Reaction: Citalopram propionic acid (MNXM11123) + H2O2 (MNXM732620) = Citalopram aldehyde (MNXM3565) + O2 (MNXM735438) + H2O (WATER)
Mass and charge balanced.
Compounds:
- Citalopram propionic acid (MNXM11123; chebi:80605), C18H14FNO3, charge 0, SMILES N#CC1=CC2=C(C=C1)C(CCC(=O)O)(C1=CC=C(F)C=C1)OC2
- H2O2 (MNXM732620; chebi:16240), H2O2, charge 0, SMILES [H]OO[H]
- Citalopram aldehyde (MNXM3565; chebi:80607), C18H14FNO2, charge 0, SMILES N#CC1=CC2=C(C=C1)C(CCC=O)(C1=CC=C(F)C=C1)OC2
- O2 (MNXM735438; chebi:15379), O2, charge 0, SMILES O=O
- H2O (WATER; mnx:WATER), H2O, charge 0, SMILES [H]O[H]

The same reaction in each source database:
- BiGG: H+ + Hydrogen peroxide + Citalopram propionic acid = H2O H2O + O2 O2 + Citalopram aldehyde
- KEGG: Citalopram aldehyde + H2O + Oxygen <=> Citalopram propionic acid + Hydrogen peroxide
- ModelSEED: H2O + O2 + Citalopram aldehyde = H2O2 + H+ + Citalopram propionic acid

Names: Citalopram aldehyde:oxygen oxidoreductase; citalopram aldehyde:oxygen oxidoreductase; R08349; aldehyde oxidase
EC numbers: 1.2.3.1 (aldehyde oxidase)
Source identifiers: BiGG CITALALDOR, KEGG R08349, ModelSEED rxn11876
MetaNetX MNXR96724
